Pathway figure: Signaling Pathway of TNF Receptors: Linking Animal Models of Renal Disease to Human CKD
Paper: The Signaling Pathway of TNF Receptors: Linking Animal Models of Renal Disease to Human CKD. Irina Lousa, et al. Int J Mol Sci. 2022 Mar;23(6):3284. PMC8950598, F1
Automatic matches of the figure's words to Homo sapiens gene names (unchecked): REL, TRAF2, TRAF1, C2, TAB2, TAB3, FADD, TRADD, COMP, RIPK3, MLKL
Automatic matches of the figure's words to Mus musculus gene names (unchecked): Rel, Traf2, Traf1, C2, Tab2, Tab3, Fadd, Tradd, Comp, Ripk3, Mlkl

Caption: TNFR1 (a) and TNFR2 (b) mediated signaling pathways. Akt, protein kinase B; AP-1, activator protein-1; ASK-1, apoptosis signal-regulating kinase-1; c-FLIPʟ, cellular FLICE-inhibitory protein; cIAP1/2, cellular inhibitor of apoptosis protein 1 or 2; Etk, endothelial/epithelial protein tyrosine kinase; FADD, Fas-associated death domain; IKK, inhibitor of kappa B kinase; IκB, NF-ĸB inhibitor; JNK, c-jun kinase; LUBAC, linear ubiquitin chain assembly complex; MAPK, mitogen activated protein kinase; MLKL, mixed lineage kinase domain-like protein; NEMO, NF-κB essential modulator; NF-ĸB, nuclear factor kappa B; NIK, NF-κB inducing kinase; PI3K, phosphatidylinositol 3-kinase; RIPK1/3, receptor interacting serine/threonine-protein kinase 1 or 3; SODD, silencer of death domains; TAB, TAK-binding proteins; TAK1, transforming growth factor-beta-activated kinase 1; TNFR1, tumor necrosis factor receptor 1; TNFR2, tumor necrosis factor receptor 2; TNF-α, tumor necrosis factor alpha; TRADD, TNF receptor-associated death domain; TRAF1/2, TNF receptor-associated factor 1 or 2.
